Pathway: heme A biosynthesis
Organism: Bacillus mycoides (strain KBAB4) (Bacillus weihenstephanensis)

Class: Porphyrin-containing compound metabolism

Sub-pathway: heme A from heme O
Step 1 of 1: Heme A synthase, gene ctaA (BcerKBAB4_3772), UniProt A9VUA7, EC 1.17.99.9
  Fe(II)-heme o + 2 A + H2O => Fe(II)-heme a + 2 AH2 [RHEA:63388]
  Cofactors: heme b
  Location: Cell membrane; Multi-pass membrane protein
  Evidence for the pathway: by sequence model
